PPP in Faecalibacterium prausnitzii
Subsystem of OptFlux repository model iFap484, a genome-scale metabolic model of Faecalibacterium prausnitzii. It holds 9 reactions and 7 genes.

- alpha-D-Ribose 1-phosphate_C5H11O8P <-> alpha-D-Ribose 5-phosphate_C5H11O8P in the cytosol. phosphopentomutase (EC 5.4.2.7), encoded by FAEPRAA2165_00965.
- alpha-D-Ribose 5-phosphate_C5H11O8P <-> D-Ribulose 5-phosphate_C5H11O8P in the cytosol. ribose-5-phosphate isomerase (EC 5.3.1.6), encoded by FAEPRAA2165_01115.
- D-Ribulose 5-phosphate_C5H11O8P <-> D-Xylulose 5-phosphate_C5H11O8P in the cytosol. ribulose 5-phosphate 3-epimerase (EC 5.1.3.1), encoded by FAEPRAA2165_02636.
- alpha-D-Ribose 5-phosphate_C5H11O8P + D-Xylulose 5-phosphate_C5H11O8P <-> Glyceraldehyde 3-phosphate_C3H7O6P + Sedoheptulose 7-phosphate_C7H15O10P in the cytosol. transketolase (EC 2.2.1.1), encoded by FAEPRAA2165_00033 and FAEPRAA2165_00034.
- D-Xylulose 5-phosphate_C5H11O8P + D-Erythrose 4-phosphate_C4H9O7P <-> D-Fructose 6-phosphate_C6H13O9P + Glyceraldehyde 3-phosphate_C3H7O6P in the cytosol. transketolase (EC 2.2.1.1), encoded by FAEPRAA2165_00033 and FAEPRAA2165_00034.
- ATP_C10H16N5O13P3 + alpha-D-Ribose 5-phosphate_C5H11O8P <-> H+ + AMP_C10H14N5O7P + 5-Phospho-alpha-D-ribose 1-diphosphate_C5H13O14P3 in the cytosol. phosphoribosylpyrophosphate synthetase (EC 2.7.6.1), encoded by FAEPRAA2165_03470.
- ATP_C10H16N5O13P3 + alpha-D-Ribose 1-phosphate_C5H11O8P -> ADP_C10H15N5O10P2 + H+ + D-Ribose 1,5-bisphosphate_C5H8O11P2 in the cytosol. ribose 1-phosphokinase, no gene assigned.
- 2-Deoxy-D-ribose 1-phosphate_C5H11O7P <-> 2-Deoxy-D-ribose 5-phosphate_C5H11O7P in the cytosol. phosphopentomutase 2 (deoxyribose) (EC 5.4.2.7), encoded by FAEPRAA2165_00965.
- 2-Deoxy-D-ribose 5-phosphate_C5H11O7P -> Glyceraldehyde 3-phosphate_C3H7O6P + Acetaldehyde_C2H4O in the cytosol. deoxyribose-phosphate aldolase (EC 4.1.2.4), encoded by FAEPRAA2165_00345.